Organism: Homo sapiens
Source: DisGeNet, disease

Members (2):
1. FGFR2, PTEN

Category: Lhermitte-Duclos disease